Olfr1276 (MGI:MGI:3031110)
GO-CAM causal activity model. Organism: Mus musculus.

Annotated activities:
- Or4f53 acts causally upstream of or within sensory perception of smell [PMID 14611657]
- Or4f53 acts causally upstream of or within G protein-coupled receptor signaling pathway [PMID 14611657]
- Or4f53 has olfactory receptor activity [PMID 14611657]
Other statements:
- Or4f53 (located in membrane) [PMID 14611657]